MNXR158768: Steryl-Ester Acylhydrolase

Reaction: H(+) + tetradecanoate + cholesterol = cholesteryl myristate + H2O
Mass and charge balanced.

The same reaction in each source database:
- BiGG HMR_3686 (Steryl-Ester Acylhydrolase): H+ + Chsterol c + Tetradecanoate (n-C14:0) = H2O H2O + Cholest-5-En-3Beta-Yl Tetradecanoate
- VMH HMR_3540: Water + Cholest-5-En-3Beta-Yl Tetradecanoate => h + cholesterol + tetradecanoate (n-C14:0)
- VMH HMR_3686: Water + Cholest-5-En-3Beta-Yl Tetradecanoate => h + cholesterol + tetradecanoate (n-C14:0)
